sep00910 in Staphylococcus epidermidis ATCC 12228
Subsystem of Genome-scale metabolic model of Staphylococcus epidermidis ATCC 12228 (BioModels MODEL2012220002), a genome-scale metabolic model of Staphylococcus epidermidis ATCC 12228. It holds 10 reactions and 12 genes.

1. Carbamate kinase, EC 2.7.2.2
   ATP + CO2 + Ammonium <=> ADP + Carbamoyl phosphate + 2 H+  (cytosol)
   Genes: NP_763783.1

2. Nitrate reductase (Ubiquinol-8)
   2 H+ [cytosol] + Nitrate [cytosol] + Ubiquinol-8 [cytosol] => H2O [cytosol] + Nitrite [cytosol] + Ubiquinone-8 [cytosol] + 2 H+ [extracellular space]
   Genes: NP_765527.1 and NP_765528.1 and NP_765529.1 and NP_765530.1

3. Nitrite reductase (NADH)
   5 H+ + 3 NADH + Nitrite => H2O + 3 NAD+ + Ammonium hydroxide  (cytosol)
   Genes: NP_765532.1 and NP_765533.1

4. Nitrite reductase (NADPH), EC 1.7.1.4
   5 H+ + 3 NADPH + Nitrite => H2O + 3 NADP+ + Ammonium hydroxide  (cytosol)
   Genes: NP_765532.1 and NP_765533.1

5. Nitrite Reductase (NADH), EC 1.7.1.15, 1.7.1.4
   5 H+ + 3 NADH + Nitrite => 2 H2O + 3 NAD+ + Ammonium  (cytosol)
   Genes: NP_765532.1 and NP_765533.1

6. Nitrate reductase (Menaquinol-8)
   2 H+ [cytosol] + Menaquinol 8 [cytosol] + Nitrate [cytosol] => H2O [cytosol] + Menaquinone 8 [cytosol] + Nitrite [cytosol] + 2 H+ [extracellular space]
   Genes: NP_765527.1 and NP_765528.1 and NP_765529.1 and NP_765530.1

7. Glutamine synthetase, EC 6.3.1.2
   ATP + L-Glutamate + Ammonium => ADP + L-Glutamine + H+ + Phosphate  (cytosol)
   Genes: NP_764542.1

8. Glutamate synthase  NADH2, EC 1.4.1.14
   2-Oxoglutarate + L-Glutamine + H+ + NADH => 2 L-Glutamate + NAD+  (cytosol)
   Genes: (NP_765583.1 and NP_765866.1) or (NP_765866.1 and NP_765867.1)

9. Glutamate dehydrogenase  NAD, EC 1.4.1.2, 1.4.1.3, 1.4.1.4
   L-Glutamate + H2O + NAD+ => 2-Oxoglutarate + H+ + NADH + Ammonium  (cytosol)
   Genes: NP_764209.1

10. Glutamate synthase (NADPH), EC 1.4.1.13
   2-Oxoglutarate + L-Glutamine + H+ + NADPH => 2 L-Glutamate + NADP+  (cytosol)
   Genes: NP_765866.1 and NP_765867.1